# rcsB regulon

Organism: Escherichia coli K-12 MG1655
Source: CoryneRegNet 7

Activated targets (37):
- yhiM (b3491), inner membrane protein YhiM: experimental (RegulonDB)
Operon starting at b4132
  - cadA (b4131), lysine decarboxylase 1: experimental (RegulonDB)
  - cadB (b4132), lysine:cadaverine antiporter: experimental (RegulonDB)
Operon starting at b4026
  - yjbH (b4029), putative lipoprotein YjbH: experimental (RegulonDB)
  - yjbF (b4027), lipoprotein YjbF: experimental (RegulonDB)
  - yjbG (b4028), capsule biosynthesis GfcC family protein YjbG: experimental (RegulonDB)
  - yjbE (b4026), uncharacterized protein YjbE: site TGAGGTTAATCCTAA, experimental (RegulonDB)
Operon starting at b1481
  - sra (b1480), ribosome-associated protein Sra: experimental (RegulonDB)
  - bdm (b1481), biofilm-dependent modulation protein: site TAAGATTAGTCCTG, experimental (RegulonDB)
- osmC (b1482), osmotically inducible peroxiredoxin OsmC: site TCGGAATATCCTGC, experimental (RegulonDB)
- osmB (b1283), osmotically-inducible lipoprotein OsmB: site GGTAAATAGTCTTA, experimental (RegulonDB)
- hdeD (b3511), acid-resistance membrane protein: experimental (RegulonDB)
Operon starting at b3510
  - hdeB (b3509), periplasmic acid stress chaperone HdeB: experimental (RegulonDB)
  - hdeA (b3510), periplasmic acid stress chaperone HdeA: experimental (RegulonDB)
  - yhiD (b3508), inner membrane protein YhiD: experimental (RegulonDB)
Operon starting at b1493
  - gadB (b1493), glutamate decarboxylase B: site ATAACAAAATCCTA, experimental (RegulonDB)
  - gadC (b1492), L-glutamate:4-aminobutyrate antiporter: experimental (RegulonDB)
- ydeP (b1501), putative oxidoreductase YdeP: experimental (RegulonDB)
Operon starting at b4725
  - rseA (b2572), anti-sigma-E factor RseA: experimental (RegulonDB)
  - rseD (b4725), rpoE leader peptide: site TGACCAAACCATGT, experimental (RegulonDB)
  - rpoE (b2573), RNA polymerase sigma factor RpoE: experimental (RegulonDB)
  - rseC (b2570), regulatory protein RseC: experimental (RegulonDB)
  - rseB (b2571), anti-sigma factor stabilizing protein RseB: experimental (RegulonDB)
Operon starting at b3506
  - slp (b3506), starvation lipoprotein: experimental (RegulonDB)
  - dctR (b3507), putative DNA-binding transcriptional regulator DctR: experimental (RegulonDB)
Operon starting at b1500
  - ydeO (b1499), DNA-binding transcriptional dual regulator YdeO: experimental (RegulonDB)
  - safA (b1500), two-component system connector SafA: experimental (RegulonDB)
Operon starting at b2062
  - wzb (b2061), protein-tyrosine phosphatase: experimental (RegulonDB)
  - wcaB (b2058), colanic acid biosynthesis acetyltransferase WcaB: experimental (RegulonDB)
  - wcaA (b2059), UDP-glucuronate:2-O-Ac-beta-D-Gal-(1->3)-alpha-L-Fuc-(1->4)-2/3-O-Ac-alpha-L-Fuc-(1->3)-beta-D-Glc-PP-Und beta-(1,3)-glucuronosyltransferase: experimental (RegulonDB)
  - wza (b2062), outer membrane polysaccharide export protein Wza: site TAAGTGTCATTCAAT and TTAGGAGTTTCTTTA, experimental (RegulonDB)
  - wzc (b2060), protein-tyrosine kinase Wzc: experimental (RegulonDB)
- rcsA (b1951), DNA-binding transcriptional activator RcsA: site TAGTGAATTGCCATT and TAAGGATTATCCGAA, experimental (RegulonDB)
Operon starting at b0891
  - lolA (b0891), outer membrane lipoprotein carrier protein: site TCAGTATTTTCTTC, experimental (RegulonDB)
  - rarA (b0892), replication-associated recombination protein A: experimental (RegulonDB)
- aslB (b3800), putative anaerobic sulfatase maturation enzyme AslB: experimental (RegulonDB)
- adiC (b4115), arginine:agmatine antiporter: experimental (RegulonDB)

Repressed targets (6):
Operon starting at b1892
  - flhD (b1892), DNA-binding transcriptional dual regulator FlhD: site TAAGATTTTTCCTAA, experimental (RegulonDB)
  - flhC (b1891), DNA-binding transcriptional dual regulator FlhC: experimental (RegulonDB)
Operon starting at b1040
  - csgD (b1040), DNA-binding transcriptional dual regulator CsgD: experimental (RegulonDB)
  - csgE (b1039), curli assembly component CsgE: experimental (RegulonDB)
  - csgF (b1038), curli assembly component CsgF: experimental (RegulonDB)
  - csgG (b1037), curli secretion channel: experimental (RegulonDB)

Targets with both effects (2):
Operon starting at b3517
  - gadX (b3516), DNA-binding transcriptional dual regulator GadX: experimental (RegulonDB)
  - gadA (b3517), glutamate decarboxylase A: site TAGGATTTATCCGC, experimental (RegulonDB); site TTTAAATAACAAAATCCTAA, experimental (RegulonDB)

Regulator gene: b2217, DNA-binding transcriptional activator RcsB
